Category: Antiviral defense
Organism: Homo sapiens
Source: UniProt keyword, keyword

Members (134):
1. ABCF3, ADAR, ADARB1, APOBEC3A, APOBEC3B, APOBEC3C, APOBEC3D, APOBEC3F, APOBEC3G, APOBEC3H, BECN1, BST2, CGAS, CRCP, DDIT4, DDX1, DDX17, DDX21, DDX60, DEFA1B, DEFA3, DHX36, DHX58, DMBT1, DNAJC3, DTX3L, EIF2AK2, EIF2AK4, ELMOD2, EXOC1, GBP1, GBP3, GBP7, HERC5, IFI27, IFI44L, IFI6, IFIH1, IFIT1, IFIT2, IFIT3, IFIT5, IFITM1, IFITM2, IFITM3, IFNA10, IFNA13, IFNA14, IFNA16, IFNA17
2. IFNA2, IFNA21, IFNA4, IFNA5, IFNA6, IFNA7, IFNA8, IFNB1, IFNE, IFNG, IFNK, IFNL1, IFNL2, IFNL3, IFNL4, IFNLR1, IFNW1, IL10RB, IL23A, ILF3, IRF1, IRF3, IRF5, IRF7, IRF9, ISG15, ISG20, ITCH, MAVS, MX1, MX2, MYD88, NCBP3, OAS1, OAS2, OAS3, OASL, PARP9, PCBP2, PLSCR1, PML, POLR3A, POLR3B, POLR3C, POLR3D, POLR3E, POLR3F, POLR3G, POLR3H, POLR3K
3. RIGI, RIOK3, RNASEL, RSAD2, SAMHD1, SERINC3, SERINC5, SETD2, SHFL, SKP2, SLFN11, STAT1, STAT2, TBK1, TICAM1, TRIM11, TRIM22, TRIM25, TRIM31, TRIM34, TRIM5, TRIM52, TRIM56, TRIM7, TTC4, UBL7, UNC93B1, VAMP8, ZBP1, ZC3H12A, ZC3HAV1, ZCCHC3, ZNF175, ZNFX1